Signaling pathways associated with cardiac hypertrophy
Cellular mechanisms of cardiomyopathy. Pamela A. Harvey, et al. J Cell Biol. 2011 Aug 8;194(3):355-365. PMC3153638, F4

Signaling pathways associated with cardiac hypertrophy. Although many pathways are associated with cardiomyopathy, up-regulation of transcription and induction of apoptosis are major mediators of pathogenic responses in the heart. The GPCR-associated pathway (dark red) can be activated by ET-1 and AngII, which are released in response to reduced contractility, and mediates contractile adaptation through increased calcium release from the sarcoplasmic reticulum. Increased intracellular calcium activates calmodulin and induces activation of the transcription factor MEF2. Incorporation into the sarcomere of mutant proteins that exhibit reduced ATP efficiency inhibits the sequestration of calcium from the cytosol and further enhances increases in intracellular calcium concentration. GPCR signaling is also associated with activation of the Akt signaling pathway (light green) that induces fetal gene expression and the cardiac hypertrophic response through inhibition of GSK3β. Apoptotic pathways (light blue) are induced by cytochrome c (CytC) release from mitochondria and activation of death receptors (like FasR) by cytokines such as TNF. Calcium overload and myocyte loss significantly contribute to reduced contractility in many forms of cardiomyopathy. ET-1, endothelin-1; HDAC, histone deacetylase; NFAT, nuclear factor of activated T cells; MEF-2, myocyte enhancer factor 2; SERCA, sarco/endoplasmic reticulum calcium-ATPase; cFLIP, cellular FLICE-inhibitory protein; AngII, angiotensin II; FasR, Fas receptor.
